MNXR204850: reaction in the MetaNetX namespace

Reaction: UDP + fluvstatin-glucuronide = UDP-alpha-D-glucuronate + (3R,5S)-fluvastatin
Not balanced or not checked.

The same reaction in each source database:
- VMH FVSGLUChc: UDP-D-glucuronate + fluvastatin => h + UDP + fluvstatin-glucuronide
